DAGLA (diacylglycerol lipase, alpha)
Signalling relations curated in SPIKE. Organism: Homo sapiens.

Upstream: MYC inhibits (-) DAGLA by transcription regulation. MYC putative target genes [Zeller 2006, PMID 17093053]
Interacts with: GORASP2 (IP) [PMID 16713569]